Pathway: L-methionine biosynthesis via salvage pathway
Organism: Vibrio vulnificus (strain CMCP6)

Class: Amino-acid biosynthesis

Sub-pathway: S-methyl-5-thio-alpha-D-ribose 1-phosphate from S-methyl-5'-thioadenosine (hydrolase route)
Step 1 of 2: 5'-methylthioadenosine/S-adenosylhomocysteine nucleosidase, gene mtnN (VV1_0558), UniProt Q8DEM9, EC 3.2.2.9
  S-adenosyl-L-homocysteine + H2O = S-(5-deoxy-D-ribos-5-yl)-L-homocysteine + adenine [RHEA:17805]
  S-methyl-5'-thioadenosine + H2O = 5-(methylsulfanyl)-D-ribose + adenine [RHEA:13617]
  5'-deoxyadenosine + H2O => 5-deoxy-D-ribose + adenine [RHEA:29859]
  Function: Catalyzes the irreversible cleavage of the glycosidic bond in both 5'-methylthioadenosine (MTA) and S-adenosylhomocysteine (SAH/AdoHcy) to adenine and the corresponding thioribose, 5'-methylthioribose and S-ribosylhomocysteine, respectively. Also cleaves 5'-deoxyadenosine, a toxic by-product of radical S-adenosylmethionine (SAM) enzymes, into 5-deoxyribose and adenine.
  Evidence for the pathway: by sequence model
